PcaR - Corynebacteriaceae
Corynebacteriaceae, RegPrecise 3

Biological process: Protocatechuate degradation
Regulator family: IclR
Regulator type: Transcription factor
Regulation mode: repressor
Genomes: Corynebacterium efficiens YS-314 (7 genes); Corynebacterium glutamicum ATCC 13032 (12 genes)
Most common sites: GTCCGCTCTGCGAAC, GTTCGCTGAGCGAAC, GTTCGCTCAGCGAAC, GTTCACTCTGCGAAC, GTTCGCATTGCGAAC, GTTCGCCCCGCGAAC

Regulated gene orthologs, most conserved first:
- pcaH (Protocatechuate 3,4-dioxygenase beta chain (EC 1.13.11.3)): 2 of 2 genomes (CE2301, cg2631)
- pcaG (Protocatechuate 3,4-dioxygenase alpha chain (EC 1.13.11.3)): 2 of 2 genomes (CE2300, cg2630)
- pcaB (3-carboxy-cis,cis-muconate cycloisomerase (EC 5.5.1.2)): 2 of 2 genomes (CE2299, cg2629)
- pcaC (4-carboxymuconolactone decarboxylase (EC 4.1.1.44)): 2 of 2 genomes (CE2298, cg2628)
- pcaR (Protocoatechuate utilization transription regulator PcaR, IclR family): 2 of 2 genomes (CE2294, cg2624)
- pcaI (3-oxoadipate CoA-transferase subunit A (EC 2.8.3.6)): 2 of 2 genomes (CE2293, cg2623)
- pobA (Hydroxybenzoate hydroxylase (EC 1.14.13.2)): 2 of 2 genomes (CE1133, cg1226)
- pcaJ (3-oxoadipate CoA-transferase subunit B (EC 2.8.3.6)): 1 of 2 genomes (cg2622)
- pcaF (Acetyl-CoA C-acyltransferase (EC 2.3.1.16)): 1 of 2 genomes (cg2625)
- pcaL (Beta-ketoadipate enol-lactone hydrolase (EC 3.1.1.24)): 1 of 2 genomes (cg2626)
- pcaO (Protocoatechuate utilization transription regulator PcaO, LuxR family): 1 of 2 genomes (cg2627)
- pcaK (4-hydroxybenzoate transporter): 1 of 2 genomes (cg1225)
